Pappa2 (MGI:MGI:3051647)
Organism: Mus musculus
Type: Gene Ontology causal activity model

Annotated activities:
- Pappa2 has metalloendopeptidase activity [sequence orthology: GO_REF:0000008]
- Pappa2 acts causally upstream of or within bone morphogenesis [mutant phenotype: PMID 23457539]
- Pappa2 acts causally upstream of or within proteolysis [sequence orthology: GO_REF:0000008]